OTUB1 (Homo sapiens): relations recorded in PhosphoSitePlus

OTUB1 has its phosphorylation controlled by CSNK2A1 [PMID 18669648, 20553488, 21659604, 21983960, 22496350, 22617229 and 5 more]; SRC [PMID 20553488, 21983960, 35927303, 37330581]; TGFBR1 [PMID 18491316, 20553488, 21983960, 25872870, 27251275].